MNXR168611: reaction in the MetaNetX namespace

Reaction: a 1,2-diacyl-sn-glycero-3-phospho-L-serine + choline = a 1,2-diacyl-sn-glycero-3-phosphocholine + L-serine
Mass and charge balanced.

The same reaction in each source database:
- Rhea 45088: a 1,2-diacyl-sn-glycero-3-phosphocholine + L-serine = a 1,2-diacyl-sn-glycero-3-phospho-L-serine + choline
